# Cabazitaxel Drug Metabolism Action Pathway (PW145781)

Organism: Homo sapiens
Category: Drug Action

## Compounds and other labels in the diagram
Cabazitaxel